Tyrosine-protein phosphatase 2 (PTP2, UniProt P29461)

Organism: Saccharomyces cerevisiae S288C
EC: 3.1.3.48

Function:
Major phosphatase responsible with PTP3 for tyrosine dephosphorylation of MAP kinase HOG1 to inactivate its activity. May also be involved in the regulation of MAP kinase FUS3. May be implicated in the ubiquitin-mediated protein degradation.

Regulation:
Tyrosine-protein phosphatase 2 inhibits (-) Dephosphorylated mitogen-activated protein kinase SLT2/MPK1